Organism: Azoarcus olearius

Member: Acyl carrier protein, gene acpP (azo1626), UniProt A1K5Y8
  Location: Cytoplasm
  Function: Carrier of the growing fatty acid chain in fatty acid biosynthesis.
  Evidence for the pathway: by sequence model
Member: Beta-ketoacyl-[acyl-carrier-protein] synthase III, gene fabH (azo1623), UniProt A1K5Y5, EC 2.3.1.180
  malonyl-[ACP] + acetyl-CoA + H(+) = 3-oxobutanoyl-[ACP] + CO2 + CoA [RHEA:12080]
  Location: Cytoplasm
  Function: Catalyzes the condensation reaction of fatty acid synthesis by the addition to an acyl acceptor of two carbons from malonyl-ACP. Catalyzes the first condensation reaction which initiates fatty acid synthesis and may therefore play a role in governing the total rate of fatty acid production. Possesses both acetoacetyl-ACP synthase and acetyl transacylase activities. Its substrate specificity determines the biosynthesis of branched-chain and/or straight-chain of fatty acids.
  Evidence for the pathway: by sequence model

Pathway: fatty acid biosynthesis (lipid metabolism) in Azoarcus olearius.
